Pathway figure: Proposed model by which CD4+ T-cell response involved in Parkinson's disease are triggered in the gut mucosa
Paper: T-Cell-Driven Inflammation as a Mediator of the Gut-Brain Axis Involved in Parkinson's Disease. Javier Campos-Acuña, et al. Front Immunol. 2019;10:239. PMC6384270, F1

Caption: Proposed model by which CD4+ T-cell response involved in Parkinson's disease are triggered in the gut mucosa. (1) In healthy conditions, gut microbiota produces SCFAs and high levels of dopamine. (2) In addition to the gut microbiota, catecholaminergic neurons of the enteric nervous system also contribute to the secretion of high dopamine levels into the gut mucosa and lumen. (3) SCFAs and dopamine stimulate GPR41, GPR43, and GPR109A and low-affinity dopamine receptors (i.e., DRD2), respectively in CD4+ T-cells, favouring their differentiation into Tregs and their suppressive activity, thereby promoting tolerance to food-derived and microbiota-derived antigens. (4) Under some circumstances, such as dysbiosis, some tight junctions components become down-regulated and thereby epithelial layer of gut mucosa might be disrupted. Consequently, some strains of gut microbiota trigger an initial inflammation mediated by innate immune cells, which promote local oxidative stress with the covalent modification of self-proteins. (5) The oxidative environment promotes the generation of α-synuclein inclusions, which impair vesicular secretion by neurons of the enteric nervous system and thereby reduction in dopamine levels. (6) In addition, α-synuclein inclusions are captured by mucosal APCs and presented to naïve CD4+ T-cells specific for Lewy bodies derived antigens. Moreover, α-synuclein inclusions stimulates TLRs in macrophages and dendritic cells, triggering thus inflammation, oxidative stress and thereby further generation of α-synuclein inclusions, which constitutes a vicious cycle of chronic inflammation and generation of Lewy bodies. (7) According to Braak's hypothesis, after a long period of time (years) with chronic inflammation, Lewy bodies generated in the enteric nervous system would be transported by retrograde movement through vagus nerve until reaching the brain stem. (8) Lewy bodies in the brain would stimulate TLRs in microglial cells inducing the production of inflammatory cytokines and thus favouring the permeabilization of the BBB. (9) Inflammatory cytokines coming from peripheral blood circulation would also contribute to BBB permeabilization. In addition, a reduction in SCFAs (i.e., induced by a dysbiosis in gut microbiota) might alter GPR41-signalling in the BBB, thus promoting disassembling of tight junctions and further permeabilization of the BBB. (10) Inflammatory CD4+ T-cells (Th1 and Th17) generated years ago in response to Lewy bodies in the gut mucosa would migrate through the blood and infiltrate the brain (red arrow; this is the main hypothesis raised here). (11) Microglial cells would capture Lewy bodies and subsequently they would present Lewy bodies-derived antigens to Th1 and Th17 infiltrating the brain. Thus, microglial cells would restimulate Lewy body-specific CD4+ T-cells promoting further neuroinflammation and neurodegeneration of the dopaminergic neurons of the nigrostriatal pathway.
